A KEGG ortholog group

Reactions catalysed
Chorismate + Ammonia <=> Anthranilate + Pyruvate + H2O (R00985)
Chorismate + L-Glutamine <=> Anthranilate + Pyruvate + L-Glutamate (R00986)
1-(2-Carboxyphenylamino)-1-deoxy-D-ribulose 5-phosphate <=> Indoleglycerol phosphate + CO2 + H2O (R03508)
N-(5-Phospho-D-ribosyl)anthranilate <=> 1-(2-Carboxyphenylamino)-1-deoxy-D-ribulose 5-phosphate (R03509)

Pathways
Phenylalanine, tyrosine and tryptophan biosynthesis (map00400)
Metabolic pathways (map01100)
Biosynthesis of secondary metabolites (map01110)
Biosynthesis of amino acids (map01230)

Modules
Tryptophan biosynthesis, chorismate => tryptophan (M00023)

Functional classification
Enzymes > 4. Lyases > 4.1  Carbon-carbon lyases > 4.1.1  Carboxy-lyases > 4.1.1.48  indole-3-glycerol-phosphate synthase
Enzymes > 4. Lyases > 4.1  Carbon-carbon lyases > 4.1.3  Oxo-acid-lyases > 4.1.3.27  anthranilate synthase
Enzymes > 5. Isomerases > 5.3  Intramolecular oxidoreductases > 5.3.1  Interconverting aldoses and ketoses, and related compounds > 5.3.1.24  phosphoribosylanthranilate isomerase

This ortholog is anthranilate synthase / indole-3-glycerol phosphate synthase / phosphoribosylanthranilate isomerase.
KEGG ortholog K13501
Symbol: TRP1
EC: 4.1.3.27, 4.1.1.48, 5.3.1.24

Genes in model organisms
Schizosaccharomyces pombe (fission yeast): trp1

Cross-references
COG: COG0512 COG0134 COG0135
GO: 0004049 0004425 0004640
